microRNA: hsa-miR-374a-5p
Species: Sus scrofa
Database: miRTarBase
Content: experimentally tested microRNA to target interactions; genes are those of the organism named

Repressed targets with strong evidence (1):
- CEBPB (CCAAT enhancer binding protein beta): Luciferase reporter assay (site UUUUUUGUA UUA UA A A A A A UA A UC); PMID 23468252
